Transport, Outer Membrane Porin in Escherichia coli str. K-12 substr. MG1655 (part 2 of 2)
Subsystem of Ecoli-GEM, a genome-scale metabolic model of Escherichia coli str. K-12 substr. MG1655. It holds 275 reactions and 8 genes.

- Glycerol 2-phosphate [extracellular space] <=> Glycerol 2-phosphate [periplasm]. Glycerol-2-phosphate transport via diffusion (extracellular to periplasm), encoded by phoE [b0241] or ompF [b0929] or ompN [b1377] or ompC [b2215].
- Glycerol 3-phosphate [extracellular space] <=> Glycerol 3-phosphate [periplasm]. Glycerol-3-phosphate transport via diffusion (extracellular to periplasm), encoded by phoE [b0241] or ompF [b0929] or ompN [b1377] or ompC [b2215].
- (R)-Glycerate [extracellular space] <=> (R)-Glycerate [periplasm]. D-glycerate transport via diffusion (extracellular to periplasm), encoded by phoE [b0241] or ompF [b0929] or ompN [b1377] or ompC [b2215].
- Glycolate [extracellular space] <=> Glycolate [periplasm]. Glycolate transport via diffusion (extracellular to periplasm), encoded by phoE [b0241] or ompF [b0929] or ompN [b1377] or ompC [b2215].
- Glycerol [extracellular space] <=> Glycerol [periplasm]. Glycerol transport via diffusion (extracellular to periplasm), encoded by phoE [b0241] or ompF [b0929] or ompN [b1377] or ompC [b2215].
- Glycine [extracellular space] <=> Glycine [periplasm]. Glycine transport via diffusion (extracellular to periplasm), encoded by phoE [b0241] or ompF [b0929] or ompN [b1377] or ompC [b2215].
- GMP [extracellular space] <=> GMP [periplasm]. GMP transport via diffusion (extracellular to periplasm), encoded by ompC [b2215] or phoE [b0241] or ompF [b0929] or ompN [b1377].
- Guanosine [extracellular space] <=> Guanosine [periplasm]. Guanosine transport via diffusion (extracellular to periplasm), encoded by phoE [b0241] or ompF [b0929] or ompN [b1377] or ompC [b2215].
- Oxidized glutathione [extracellular space] <=> Oxidized glutathione [periplasm]. Glutathione (ox) transport via diffusion (extracellular to periplasm), encoded by phoE [b0241] or ompF [b0929] or ompN [b1377] or ompC [b2215].
- Reduced glutathione [extracellular space] <=> Reduced glutathione [periplasm]. Glutathione transport via diffusion (extracellular to periplasm), encoded by phoE [b0241] or ompF [b0929] or ompN [b1377] or ompC [b2215].
- GTP [extracellular space] <=> GTP [periplasm]. GTP transport via diffusion (extracellular to periplasm), encoded by ompN [b1377] or ompC [b2215] or phoE [b0241] or ompF [b0929].
- Hydrogen peroxide [extracellular space] <=> Hydrogen peroxide [periplasm]. Hydrogen peroxide transport via diffusion (external), encoded by phoE [b0241] or ompF [b0929] or ompN [b1377] or ompC [b2215].
- H2O [extracellular space] <=> H2O [periplasm]. H2O transport via diffusion (extracellular to periplasm), encoded by ompL [b3875] or spontaneous or ompG [b1319] or ompA [b0957] or ompC [b2215] or phoE [b0241] or ompN [b1377] or ompF [b0929].
- Hydrogen sulfide [extracellular space] <=> Hydrogen sulfide [periplasm]. H2s transport via diffusion (extracellular to periplasm), encoded by ompN [b1377] or ompC [b2215] or phoE [b0241] or ompF [b0929].
- Hydrogen [extracellular space] <=> Hydrogen [periplasm]. Hydrogen transport via diffusion (extracellular to periplasm), encoded by phoE [b0241] or ompF [b0929] or ompN [b1377] or ompC [b2215].
- 3-hydroxycinnamic acid [extracellular space] <=> 3-hydroxycinnamic acid [periplasm]. 3-hydroxycinnamic acid transport via diffusion (extracellular to periplasm), encoded by phoE [b0241] or ompF [b0929] or ompN [b1377] or ompC [b2215].
- Mercury charged 2 [extracellular space] <=> Mercury charged 2 [periplasm]. Mercury (Hg+2) transport via diffusion (extracellular to periplasm), encoded by phoE [b0241] or ompF [b0929] or ompN [b1377] or ompC [b2215].
- L-Histidine [extracellular space] <=> L-Histidine [periplasm]. L-histidine transport via diffusion (extracellular to periplasm), encoded by phoE [b0241] or ompF [b0929] or ompN [b1377] or ompC [b2215].
- L-Homoserine [extracellular space] <=> L-Homoserine [periplasm]. L-homoserine transport via diffusion (extracellular to periplasm), encoded by phoE [b0241] or ompF [b0929] or ompN [b1377] or ompC [b2215].
- 3-(3-hydroxy-phenyl)propionate [extracellular space] <=> 3-(3-hydroxy-phenyl)propionate [periplasm]. 3-(3-hydroxyphenyl)propionate transport via diffusion (extracellular to periplasm), encoded by ompF [b0929] or ompN [b1377] or ompC [b2215] or phoE [b0241].
- Hexanoate (n-C6:0) [extracellular space] <=> Hexanoate (n-C6:0) [periplasm]. Hexanoate transport via diffusion (extracellular to periplasm), encoded by phoE [b0241] or ompF [b0929] or ompN [b1377] or ompC [b2215].
- Hypoxanthine [extracellular space] <=> Hypoxanthine [periplasm]. Hypoxanthine transport via diffusion (extracellular to periplasm), encoded by ompC [b2215] or phoE [b0241] or ompF [b0929] or ompN [b1377].
- H+ [extracellular space] <=> H+ [periplasm]. Proton transport via diffusion (extracellular to periplasm), encoded by phoE [b0241] or ompF [b0929] or ompN [b1377] or ompC [b2215].
- L-Idonate [extracellular space] <=> L-Idonate [periplasm]. L-idonate transport via diffusion (extracellular to periplasm), encoded by phoE [b0241] or ompF [b0929] or ompN [b1377] or ompC [b2215].
- L-Isoleucine [extracellular space] <=> L-Isoleucine [periplasm]. L-isoleucine transport via diffusion (extracellular to periplasm), encoded by phoE [b0241] or ompF [b0929] or ompN [b1377] or ompC [b2215].
- IMP [extracellular space] <=> IMP [periplasm]. IMP transport via diffusion (extracellular to periplasm), encoded by phoE [b0241] or ompF [b0929] or ompN [b1377] or ompC [b2215].
- Indole [extracellular space] <=> Indole [periplasm]. Indole transport via diffusion (extracellular to periplasm), encoded by phoE [b0241] or ompF [b0929] or ompN [b1377] or ompC [b2215].
- Myo-Inositol [extracellular space] <=> Myo-Inositol [periplasm]. Inositol transport via diffusion (extracellular to periplasm), encoded by phoE [b0241] or ompF [b0929] or ompN [b1377] or ompC [b2215].
- Isethionic acid [extracellular space] <=> Isethionic acid [periplasm]. Isethionate transport via diffusion (extracellular to periplasm), encoded by phoE [b0241] or ompF [b0929] or ompN [b1377] or ompC [b2215].
- Potassium [extracellular space] <=> Potassium [periplasm]. Potassium transport via diffusion (extracellular to periplasm), encoded by phoE [b0241] or ompF [b0929] or ompN [b1377] or ompC [b2215].
- L-alanine-D-glutamate [extracellular space] <=> L-alanine-D-glutamate [periplasm]. L-alanyl-D-glutamate transport via diffusion (extracellular to periplasm), encoded by ompC [b2215] or ompN [b1377] or phoE [b0241] or ompF [b0929].
- L-alanine-L-glutamate [extracellular space] <=> L-alanine-L-glutamate [periplasm]. L-alanyl-L-glutamate transport via diffusion (extracellular to periplasm), encoded by ompN [b1377] or phoE [b0241] or ompF [b0929] or ompC [b2215].
- Lactose [extracellular space] <=> Lactose [periplasm]. Lactose transport via diffusion (extracellular to periplasm), encoded by phoE [b0241] or ompF [b0929] or ompN [b1377] or ompC [b2215].
- L-Leucine [extracellular space] <=> L-Leucine [periplasm]. L-leucine transport via diffusion (extracellular to periplasm), encoded by phoE [b0241] or ompF [b0929] or ompN [b1377] or ompC [b2215].
- Lipoate [extracellular space] <=> Lipoate [periplasm]. Lipoate transport via diffusion (extracellular to periplasm), encoded by ompN [b1377] or ompC [b2215] or ompF [b0929] or phoE [b0241].
- L-Lysine [extracellular space] <=> L-Lysine [periplasm]. L-lysine transport via diffusion (extracellular to periplasm), encoded by phoE [b0241] or ompF [b0929] or ompN [b1377] or ompC [b2215].
- L-Lyxose [extracellular space] <=> L-Lyxose [periplasm]. L-Lyxose transport via diffusion (extracellular to periplasm), encoded by phoE [b0241] or ompF [b0929] or ompN [b1377] or ompC [b2215].
- L-Lactate [extracellular space] <=> L-Lactate [periplasm]. L-lactate transport via diffusion (extracellular to periplasm), encoded by ompF [b0929] or ompN [b1377] or ompC [b2215] or phoE [b0241].
- D-Malate [extracellular space] <=> D-Malate [periplasm]. D-Malate transport via diffusion (extracellular to periplasm), encoded by ompN [b1377] or ompC [b2215] or phoE [b0241] or ompF [b0929].
- L-Malate [extracellular space] <=> L-Malate [periplasm]. Malate transport via diffusion (extracellular to periplasm), encoded by phoE [b0241] or ompF [b0929] or ompN [b1377] or ompC [b2215].
- D-Mannose 6-phosphate [extracellular space] <=> D-Mannose 6-phosphate [periplasm]. Mannose 6-phosphate transport via diffusion (extracellular to periplasm), encoded by ompC [b2215] or phoE [b0241] or ompF [b0929] or ompN [b1377].
- 2(alpha-D-Mannosyl)-D-glycerate [extracellular space] <=> 2(alpha-D-Mannosyl)-D-glycerate [periplasm]. 2-O-alpha-mannosyl-D-glycerate transport via diffusion (extracellular to periplasm), encoded by phoE [b0241] or ompF [b0929] or ompN [b1377] or ompC [b2215].
- D-Mannose [extracellular space] <=> D-Mannose [periplasm]. D-mannose transport via diffusion (extracellular to periplasm), encoded by phoE [b0241] or ompF [b0929] or ompN [b1377] or ompC [b2215].
- Melibiose [extracellular space] <=> Melibiose [periplasm]. Melibiose transport via diffusion (extracellular to periplasm), encoded by phoE [b0241] or ompF [b0929] or ompN [b1377] or ompC [b2215].
- Methanol [extracellular space] <=> Methanol [periplasm]. Methanol transport via diffusion (extracellular to periplasm), encoded by ompF [b0929] or ompN [b1377] or ompC [b2215] or phoE [b0241].
- D-Methionine [extracellular space] <=> D-Methionine [periplasm]. D-methionine transport via diffusion (extracellular to periplasm), encoded by phoE [b0241] or ompF [b0929] or ompN [b1377] or ompC [b2215].
- L-Methionine Sulfoxide [extracellular space] <=> L-Methionine Sulfoxide [periplasm]. L-methionine S-oxide diffusion (extracellular), encoded by phoE [b0241] or ompF [b0929] or ompN [b1377] or ompC [b2215].
- L-methionine-R-sulfoxide [extracellular space] <=> L-methionine-R-sulfoxide [periplasm]. L-methionine R-oxide diffusion (extracellular), encoded by phoE [b0241] or ompF [b0929] or ompN [b1377] or ompC [b2215].
- L-Methionine [extracellular space] <=> L-Methionine [periplasm]. L-methionine transport via diffusion (extracellular to periplasm), encoded by phoE [b0241] or ompF [b0929] or ompN [b1377] or ompC [b2215].
- Magnesium [extracellular space] <=> Magnesium [periplasm]. Magnesium (Mg+2) transport via diffusion (extracellular to periplasm), encoded by phoE [b0241] or ompF [b0929] or ompN [b1377] or ompC [b2215].
- Minocycline [extracellular space] <=> Minocycline [periplasm]. Minocycline transport via diffusion (extracellular to periplasm), encoded by ompN [b1377] or phoE [b0241] or ompF [b0929] or ompC [b2215].
- S-Methyl-L-methionine [extracellular space] <=> S-Methyl-L-methionine [periplasm]. S-methyl-L-methionine transport via diffusion (extracellular to periplasm), encoded by phoE [b0241] or ompF [b0929] or ompN [b1377] or ompC [b2215].
- D-Mannitol [extracellular space] <=> D-Mannitol [periplasm]. Mannitol transport via diffusion (extracellular to periplasm), encoded by ompN [b1377] or ompC [b2215] or phoE [b0241] or ompF [b0929].
- Manganese [extracellular space] <=> Manganese [periplasm]. Manganese (Mn+2) transport via diffusion (extracellular to periplasm), encoded by phoE [b0241] or ompF [b0929] or ompN [b1377] or ompC [b2215].
- Molybdate [extracellular space] <=> Molybdate [periplasm]. Molybdate transport via diffusion (extracellular to periplasm), encoded by phoE [b0241] or ompF [b0929] or ompN [b1377] or ompC [b2215].
- Methanesulfonate [extracellular space] <=> Methanesulfonate [periplasm]. Methanesulfonate transport via diffusion (extracellular to periplasm), encoded by phoE [b0241] or ompF [b0929] or ompN [b1377] or ompC [b2215].
- Nitrous oxide [extracellular space] <=> Nitrous oxide [periplasm]. Nitrious oxide transport via diffusion (extracellular to periplasm), encoded by phoE [b0241] or ompF [b0929] or ompN [b1377] or ompC [b2215].
- Nicotinate [extracellular space] <=> Nicotinate [periplasm]. Nicotinic acid transport via diffusion (extracellular to periplasm), encoded by phoE [b0241] or ompF [b0929] or ompN [b1377] or ompC [b2215].
- Sodium [extracellular space] <=> Sodium [periplasm]. Sodium transport via diffusion (extracellular to periplasm), encoded by phoE [b0241] or ompF [b0929] or ompN [b1377] or ompC [b2215].
- Ammonium [extracellular space] <=> Ammonium [periplasm]. Ammonia transport via diffusion (extracellular to periplasm), encoded by ompN [b1377] or ompC [b2215] or phoE [b0241] or ompF [b0929].
- Nickel [extracellular space] <=> Nickel [periplasm]. Nickel transport via diffusion (extracellular to periplasm), encoded by phoE [b0241] or ompF [b0929] or ompN [b1377] or ompC [b2215].
- NMN [extracellular space] <=> NMN [periplasm]. NMN transport via diffusion (extracellular to periplasm), encoded by phoE [b0241] or ompF [b0929] or ompN [b1377] or ompC [b2215].
- Nitrite [extracellular space] <=> Nitrite [periplasm]. Nitrite transport via diffusion (extracellular to periplasm), encoded by phoE [b0241] or ompF [b0929] or ompN [b1377] or ompC [b2215].
- Nitrate [extracellular space] <=> Nitrate [periplasm]. Nitrate transport via diffusion (extracellular to periplasm), encoded by ompN [b1377] or phoE [b0241] or ompF [b0929] or ompC [b2215].
- Nitric oxide [extracellular space] <=> Nitric oxide [periplasm]. Nitric oxide transport via diffusion (extracellular to periplasm), encoded by phoE [b0241] or ompF [b0929] or ompN [b1377] or ompC [b2215].
- Superoxide anion [extracellular space] <=> Superoxide anion [periplasm]. Superoxide anion transport via diffusion (extracellular to periplasm), encoded by ompN [b1377] or ompC [b2215] or phoE [b0241] or ompF [b0929].
- O2 [extracellular space] <=> O2 [periplasm]. Oxygen transport via diffusion (extracellular to periplasm), encoded by phoE [b0241] or ompF [b0929] or ompN [b1377] or ompC [b2215].
- Octanoate (n-C8:0) [extracellular space] <=> Octanoate (n-C8:0) [periplasm]. Octanoate transport via diffusion (extracellular to periplasm), encoded by phoE [b0241] or ompF [b0929] or ompN [b1377] or ompC [b2215].
- Ornithine [extracellular space] <=> Ornithine [periplasm]. Ornithine transport via diffusion (extracellular to periplasm), encoded by phoE [b0241] or ompF [b0929] or ompN [b1377] or ompC [b2215].
- Orotate [extracellular space] <=> Orotate [periplasm]. Orotate transport via diffusion (extracellular to periplasm), encoded by ompN [b1377] or ompF [b0929] or ompC [b2215] or phoE [b0241].
- Phenylacetaldehyde [extracellular space] <=> Phenylacetaldehyde [periplasm]. Phenethylacetaldehyde transport via diffusion (extracellular to periplasm), encoded by phoE [b0241] or ompF [b0929] or ompN [b1377] or ompC [b2215].
- Phenethylamine [extracellular space] <=> Phenethylamine [periplasm]. Phenethylamine transport via diffusion (extracellular to periplasm), encoded by phoE [b0241] or ompF [b0929] or ompN [b1377] or ompC [b2215].
- L-Phenylalanine [extracellular space] <=> L-Phenylalanine [periplasm]. L-phenylalanine transport via diffusion (extracellular to periplasm), encoded by phoE [b0241] or ompF [b0929] or ompN [b1377] or ompC [b2215].
- Phosphate [extracellular space] <=> Phosphate [periplasm]. Phosphate transport via diffusion (extracellular to periplasm), encoded by phoE [b0241] or ompF [b0929] or ompN [b1377] or ompC [b2215].
- (R)-Pantothenate [extracellular space] <=> (R)-Pantothenate [periplasm]. Pantothenate transport via diffusion (extracellular to periplasm), encoded by phoE [b0241] or ompF [b0929] or ompN [b1377] or ompC [b2215].
- Propanal [extracellular space] <=> Propanal [periplasm]. Propanal transport via diffusion (extracellular to periplasm), encoded by phoE [b0241] or ompF [b0929] or ompN [b1377] or ompC [b2215].
- Propionate (n-C3:0) [extracellular space] <=> Propionate (n-C3:0) [periplasm]. Propionate transport via diffusion, encoded by phoE [b0241] or ompN [b1377] or ompF [b0929] or ompC [b2215].
- Phenylpropanoate [extracellular space] <=> Phenylpropanoate [periplasm]. 3-phenylpropionate transport via diffusion (extracellular to periplasm), encoded by phoE [b0241] or ompF [b0929] or ompN [b1377] or ompC [b2215].
- Phosphonate [extracellular space] <=> Phosphonate [periplasm]. Phosphonate transport via diffusion (extracellular to periplasm), encoded by phoE [b0241] or ompF [b0929] or ompN [b1377] or ompC [b2215].
- L-Prolinylglycine [extracellular space] <=> L-Prolinylglycine [periplasm]. L-Prolinylglycine transport via diffusion (extracellular to periplasm), encoded by phoE [b0241] or ompF [b0929] or ompN [b1377] or ompC [b2215].
- L-Proline [extracellular space] <=> L-Proline [periplasm]. L-proline transport via diffusion (extracellular to periplasm), encoded by ompN [b1377] or ompC [b2215] or phoE [b0241] or ompF [b0929].
- Psicoselysine [extracellular space] <=> Psicoselysine [periplasm]. Psicoselysine transporter via diffusion (extracellular), encoded by ompF [b0929] or ompC [b2215] or ompN [b1377] or phoE [b0241].
- O-Phospho-L-serine [extracellular space] <=> O-Phospho-L-serine [periplasm]. Phospho-L-serine transport via diffusion (extracellular to periplasm), encoded by phoE [b0241] or ompF [b0929] or ompN [b1377] or ompC [b2215].
- Pseudouridine [extracellular space] <=> Pseudouridine [periplasm]. Pseudouridine transport via diffusion (extracellular to periplasm), encoded by ompF [b0929] or ompN [b1377] or ompC [b2215] or phoE [b0241].
- Putrescine [extracellular space] <=> Putrescine [periplasm]. Putrescine transport via diffusion (extracellular to periplasm), encoded by phoE [b0241] or ompF [b0929] or ompN [b1377] or ompC [b2215].
- Pyridoxamine [extracellular space] <=> Pyridoxamine [periplasm]. Pyridoxamine transport via diffusion (extracellular), encoded by ompC [b2215] or ompF [b0929] or ompN [b1377] or phoE [b0241].
- Pyridoxine [extracellular space] <=> Pyridoxine [periplasm]. Pyridoxine transport via diffusion (extracellular), encoded by ompC [b2215] or ompF [b0929] or ompN [b1377] or phoE [b0241].
- Pyridoxal [extracellular space] <=> Pyridoxal [periplasm]. Pyridoxal transport via diffusion (extracellular), encoded by ompC [b2215] or ompF [b0929] or ompN [b1377] or phoE [b0241].
- Pyruvate [extracellular space] <=> Pyruvate [periplasm]. Pyruvate transport via diffusion (extracellular to periplasm), encoded by phoE [b0241] or ompF [b0929] or ompN [b1377] or ompC [b2215].
- Quinate [extracellular space] <=> Quinate [periplasm]. Quinate transport via diffusion (extracellular to periplasm), encoded by ompC [b2215] or ompN [b1377] or phoE [b0241] or ompF [b0929].
- Alpha-D-Ribose 5-phosphate [extracellular space] <=> Alpha-D-Ribose 5-phosphate [periplasm]. Ribose 5-phosphate transport via diffusion (extracellular to periplasm), encoded by phoE [b0241] or ompF [b0929] or ompN [b1377] or ompC [b2215].
- D-Ribose [extracellular space] <=> D-Ribose [periplasm]. Ribose transport via diffusion (extracellular to periplasm), encoded by phoE [b0241] or ompF [b0929] or ompN [b1377] or ompC [b2215].
- L-Rhamnose [extracellular space] <=> L-Rhamnose [periplasm]. L-rhamnose transport via diffusion (extracellular to periplasm), encoded by phoE [b0241] or ompC [b2215] or ompF [b0929] or ompN [b1377].
- D-Sorbitol [extracellular space] <=> D-Sorbitol [periplasm]. D-sorbitol transport via diffusion (extracellular to periplasm), encoded by phoE [b0241] or ompF [b0929] or ompN [b1377] or ompC [b2215].
- Selenate [extracellular space] <=> Selenate [periplasm]. Selenate transport via diffusion (extracellular to periplasm), encoded by ompN [b1377] or ompF [b0929] or ompC [b2215] or phoE [b0241].
- L-Serine [extracellular space] <=> L-Serine [periplasm]. L-serine transport via diffusion (extracellular to periplasm), encoded by phoE [b0241] or ompF [b0929] or ompN [b1377] or ompC [b2215].
- Shikimate [extracellular space] <=> Shikimate [periplasm]. Shikimate transport via diffusion (extracellular to periplasm), encoded by phoE [b0241] or ompF [b0929] or ompN [b1377] or ompC [b2215].
- Selenite [extracellular space] <=> Selenite [periplasm]. Selenite transport via diffusion (extracellular to periplasm), encoded by ompN [b1377] or ompF [b0929] or ompC [b2215] or phoE [b0241].
- Sulfur dioxide [extracellular space] <=> Sulfur dioxide [periplasm]. SO2 transport via diffusion (extracellular to periplasm), encoded by phoE [b0241] or ompF [b0929] or ompN [b1377] or ompC [b2215].
- Sulfite [extracellular space] <=> Sulfite [periplasm]. Sulfite transport via diffusion (extracellular to periplasm), encoded by phoE [b0241] or ompF [b0929] or ompN [b1377] or ompC [b2215].
- Sulfate [extracellular space] <=> Sulfate [periplasm]. Sulfate transport via diffusion (extracellular to periplasm), encoded by phoE [b0241] or ompF [b0929] or ompN [b1377] or ompC [b2215].
- Spermidine [extracellular space] <=> Spermidine [periplasm]. Spermidine transport via diffusion (extracellular to periplasm), encoded by ompC [b2215] or phoE [b0241] or ompF [b0929] or ompN [b1377].
- Succinate [extracellular space] <=> Succinate [periplasm]. Succinate transport via diffusion (extracellular to periplasm), encoded by phoE [b0241] or ompF [b0929] or ompN [b1377] or ompC [b2215].
- Sucrose [extracellular space] <=> Sucrose [periplasm]. Sucrose transport transport via diffusion (extracellular to periplasm), encoded by phoE [b0241] or ompF [b0929] or ompN [b1377] or ompC [b2215].
- Sulfoacetate [extracellular space] <=> Sulfoacetate [periplasm]. Sulfoaceate transport via diffusion (extracellular to periplasm), encoded by ompN [b1377] or ompC [b2215] or phoE [b0241] or ompF [b0929].
- D-tartrate [extracellular space] <=> D-tartrate [periplasm]. D-tartrate transport via diffusion (extracellular to periplasm), encoded by ompN [b1377] or ompC [b2215] or phoE [b0241] or ompF [b0929].
- L-tartrate [extracellular space] <=> L-tartrate [periplasm]. Tartrate transport via diffusion (extracellular to periplasm), encoded by phoE [b0241] or ompF [b0929] or ompN [b1377] or ompC [b2215].
- Taurine [extracellular space] <=> Taurine [periplasm]. Taurine transport via diffusion (extracellular to periplasm), encoded by phoE [b0241] or ompF [b0929] or ompN [b1377] or ompC [b2215].
- Thiocyanate [extracellular space] <=> Thiocyanate [periplasm]. Thiocyanate transport via diffusion (extracellular to periplasm), encoded by phoE [b0241] or ompF [b0929] or ompN [b1377] or ompC [b2215].
- Thymidine [extracellular space] <=> Thymidine [periplasm]. Thymidine transport via diffusion (extracellular to periplasm), encoded by phoE [b0241] or ompF [b0929] or ompN [b1377] or ompC [b2215].
- Thiamin [extracellular space] <=> Thiamin [periplasm]. Thiamine transport via diffusion (extracellular to periplasm), encoded by phoE [b0241] or ompF [b0929] or ompN [b1377] or ompC [b2215].
- L-Threonine O-3-phosphate [extracellular space] <=> L-Threonine O-3-phosphate [periplasm]. Phospho-L-threonine transport via diffusion (extracellular to periplasm), encoded by phoE [b0241] or ompF [b0929] or ompN [b1377] or ompC [b2215].
- L-Threonine [extracellular space] <=> L-Threonine [periplasm]. L-threonine transport via diffusion (extracellular to periplasm), encoded by phoE [b0241] or ompF [b0929] or ompN [b1377] or ompC [b2215].
- Thymine [extracellular space] <=> Thymine [periplasm]. Thymine transport via diffusion (extracellular to periplasm), encoded by phoE [b0241] or ompN [b1377] or ompC [b2215] or ompF [b0929].
- Trimethylamine N-oxide [extracellular space] <=> Trimethylamine N-oxide [periplasm]. Trimethylamine N-oxide transport via diffusion (extracellular to periplasm), encoded by phoE [b0241] or ompF [b0929] or ompN [b1377] or ompC [b2215].
- Trimethylamine [extracellular space] <=> Trimethylamine [periplasm]. Trimethylamine transport via diffusion (extracellular to periplasm), encoded by phoE [b0241] or ompF [b0929] or ompN [b1377] or ompC [b2215].
- Trehalose [extracellular space] <=> Trehalose [periplasm]. Trehalose transport via diffusion (extracellular to periplasm), encoded by phoE [b0241] or ompF [b0929] or ompN [b1377] or ompC [b2215].
- L-Tryptophan [extracellular space] <=> L-Tryptophan [periplasm]. L-tryptophan transport via diffusion (extracellular to periplasm), encoded by phoE [b0241] or ompF [b0929] or ompN [b1377] or ompC [b2215].
- Thiosulfate [extracellular space] <=> Thiosulfate [periplasm]. Thiosulfate transport via diffusion (extracellular to periplasm), encoded by phoE [b0241] or ompF [b0929] or ompN [b1377] or ompC [b2215].
- Tetracycline [extracellular space] <=> Tetracycline [periplasm]. Tetracycline transport via diffusion (extracellular to periplasm), encoded by ompF [b0929] or phoE [b0241] or ompN [b1377] or ompC [b2215].
- Tungstate [extracellular space] <=> Tungstate [periplasm]. Tungstate transport via diffusion (extracellular to periplasm), encoded by ompF [b0929] or ompC [b2215] or ompN [b1377] or phoE [b0241].
- Tyramine [extracellular space] <=> Tyramine [periplasm]. Tyramine transport via diffusion (extracellular to periplasm), encoded by phoE [b0241] or ompF [b0929] or ompN [b1377] or ompC [b2215].
- Phosphotyrosine [extracellular space] <=> Phosphotyrosine [periplasm]. Phopho-L-tyrosine transport via diffusion (extracellular to periplasm), encoded by phoE [b0241] or ompF [b0929] or ompN [b1377] or ompC [b2215].
- L-Tyrosine [extracellular space] <=> L-Tyrosine [periplasm]. L-tyrosine transport via diffusion (extracellular to periplasm), encoded by phoE [b0241] or ompF [b0929] or ompN [b1377] or ompC [b2215].
- UDP-N-acetyl-D-glucosamine [extracellular space] <=> UDP-N-acetyl-D-glucosamine [periplasm]. UDP-N-acetyl-D-glucosamine transport via diffusion (extracellular to periplasm), encoded by phoE [b0241] or ompF [b0929] or ompN [b1377] or ompC [b2215].
- UDP-N-acetyl-D-galactosamine [extracellular space] <=> UDP-N-acetyl-D-galactosamine [periplasm]. UDP-N-acetyl-D-galactosamine transport via diffusion (extracellular to periplasm), encoded by phoE [b0241] or ompF [b0929] or ompN [b1377] or ompC [b2215].
- UDPgalactose [extracellular space] <=> UDPgalactose [periplasm]. UDPgalactose transport via diffusion (extracellular to periplasm), encoded by ompF [b0929] or ompN [b1377] or ompC [b2215] or phoE [b0241].
- UDP-D-glucuronate [extracellular space] <=> UDP-D-glucuronate [periplasm]. UDP-D-glucuronate transport via diffusion (extracellular to periplasm), encoded by phoE [b0241] or ompF [b0929] or ompN [b1377] or ompC [b2215].
- UDPglucose [extracellular space] <=> UDPglucose [periplasm]. UDPglucose transport via diffusion (extracellular to periplasm), encoded by phoE [b0241] or ompF [b0929] or ompN [b1377] or ompC [b2215].
- UMP [extracellular space] <=> UMP [periplasm]. UMP transport via diffusion (extracellular to periplasm), encoded by ompF [b0929] or ompN [b1377] or ompC [b2215] or phoE [b0241].
- Urate [extracellular space] <=> Urate [periplasm]. Uric acid transport, encoded by ompC [b2215] or phoE [b0241] or ompF [b0929] or ompN [b1377].
- Uracil [extracellular space] <=> Uracil [periplasm]. Uracil transport via diffusion (extracellular to periplasm), encoded by phoE [b0241] or ompF [b0929] or ompN [b1377] or ompC [b2215].
- Urea [extracellular space] <=> Urea [periplasm]. Urea transport via diffusion (extracellular to periplasm), encoded by phoE [b0241] or ompF [b0929] or ompN [b1377] or ompC [b2215].
- L-Valine [extracellular space] <=> L-Valine [periplasm]. L-valine transport via diffusion (extracellular to periplasm), encoded by phoE [b0241] or ompF [b0929] or ompN [b1377] or ompC [b2215].
- Xanthine [extracellular space] <=> Xanthine [periplasm]. Xanthine transport via diffusion (extracellular to periplasm), encoded by phoE [b0241] or ompF [b0929] or ompN [b1377] or ompC [b2215].
- Xanthosine 5'-phosphate [extracellular space] <=> Xanthosine 5'-phosphate [periplasm]. XMP transport via diffusion (extracellular to periplasm), encoded by phoE [b0241] or ompF [b0929] or ompN [b1377] or ompC [b2215].
- Xanthosine [extracellular space] <=> Xanthosine [periplasm]. Xanthosine transport via diffusion (extracellular to periplasm), encoded by phoE [b0241] or ompF [b0929] or ompN [b1377] or ompC [b2215].
- L-Xylulose [extracellular space] <=> L-Xylulose [periplasm]. L-xylulose transport via diffusion (extracellular to periplasm), encoded by phoE [b0241] or ompF [b0929] or ompN [b1377] or ompC [b2215].
- D-Xylose [extracellular space] <=> D-Xylose [periplasm]. D-xylose transport via diffusion (extracellular to periplasm), encoded by phoE [b0241] or ompF [b0929] or ompN [b1377] or ompC [b2215].
- Zinc [extracellular space] <=> Zinc [periplasm]. Zinc (Zn+2) transport via diffusion (extracellular to periplasm), encoded by phoE [b0241] or ompF [b0929] or ompN [b1377] or ompC [b2215].